Organism: Pan paniscus (Pygmy chimpanzee) (Bonobo)

Member: Cytochrome c oxidase subunit 5A, mitochondrial, gene COX5A, UniProt B0VYX2
  Location: Mitochondrion inner membrane; Peripheral membrane protein; Matrix side
  Function: Component of the cytochrome c oxidase, the last enzyme in the mitochondrial electron transport chain which drives oxidative phosphorylation. The respiratory chain contains 3 multisubunit complexes succinate dehydrogenase (complex II, CII), ubiquinol-cytochrome c oxidoreductase (cytochrome b-c1 complex, complex III, CIII) and cytochrome c oxidase (complex IV, CIV), that cooperate to transfer electrons derived from NADH and succinate to molecular oxygen, creating an electrochemical gradient over the inner membrane that drives transmembrane transport and the ATP synthase. Cytochrome c oxidase is the component of the respiratory chain that catalyzes the reduction of oxygen to water. Electrons originating from reduced cytochrome c in the intermembrane space (IMS) are transferred via the dinuclear copper A center (CU(A)) of subunit 2 and heme A of subunit 1 to the active site in subunit 1, a binuclear center (BNC) formed by heme A3 and copper B (CU(B)). The BNC reduces molecular oxygen to 2 water molecules using 4 electrons from cytochrome c in the IMS and 4 protons from the mitochondrial matrix.
  Evidence for the pathway: by similarity
Member: Cytochrome c oxidase subunit 7C, mitochondrial, gene COX7C, UniProt P61639
  Location: Mitochondrion inner membrane; Single-pass membrane protein
  Function: Component of the cytochrome c oxidase, the last enzyme in the mitochondrial electron transport chain which drives oxidative phosphorylation. The respiratory chain contains 3 multisubunit complexes succinate dehydrogenase (complex II, CII), ubiquinol-cytochrome c oxidoreductase (cytochrome b-c1 complex, complex III, CIII) and cytochrome c oxidase (complex IV, CIV), that cooperate to transfer electrons derived from NADH and succinate to molecular oxygen, creating an electrochemical gradient over the inner membrane that drives transmembrane transport and the ATP synthase. Cytochrome c oxidase is the component of the respiratory chain that catalyzes the reduction of oxygen to water. Electrons originating from reduced cytochrome c in the intermembrane space (IMS) are transferred via the dinuclear copper A center (CU(A)) of subunit 2 and heme A of subunit 1 to the active site in subunit 1, a binuclear center (BNC) formed by heme A3 and copper B (CU(B)). The BNC reduces molecular oxygen to 2 water molecules using 4 electrons from cytochrome c in the IMS and 4 protons from the mitochondrial matrix.
  Evidence for the pathway: by similarity
Member: Cytochrome c oxidase subunit 8A, mitochondrial, gene COX8A, UniProt P60181
  Location: Mitochondrion inner membrane; Single-pass membrane protein
  Function: Component of the cytochrome c oxidase, the last enzyme in the mitochondrial electron transport chain which drives oxidative phosphorylation. The respiratory chain contains 3 multisubunit complexes succinate dehydrogenase (complex II, CII), ubiquinol-cytochrome c oxidoreductase (cytochrome b-c1 complex, complex III, CIII) and cytochrome c oxidase (complex IV, CIV), that cooperate to transfer electrons derived from NADH and succinate to molecular oxygen, creating an electrochemical gradient over the inner membrane that drives transmembrane transport and the ATP synthase. Cytochrome c oxidase is the component of the respiratory chain that catalyzes the reduction of oxygen to water. Electrons originating from reduced cytochrome c in the intermembrane space (IMS) are transferred via the dinuclear copper A center (CU(A)) of subunit 2 and heme A of subunit 1 to the active site in subunit 1, a binuclear center (BNC) formed by heme A3 and copper B (CU(B)). The BNC reduces molecular oxygen to 2 water molecules using 4 electrons from cytochrome c in the IMS and 4 protons from the mitochondrial matrix.
  Evidence for the pathway: by similarity
Member: Cytochrome c oxidase subunit 1, gene MT-CO1, UniProt Q9T9X0, EC 7.1.1.9
  4 Fe(II)-[cytochrome c] + O2 + 8 H(+)(in) => 4 Fe(III)-[cytochrome c] + 2 H2O + 4 H(+)(out) [RHEA:11436]
  Cofactors: heme, Cu cation
  Location: Mitochondrion inner membrane; Multi-pass membrane protein
  Function: Component of the cytochrome c oxidase, the last enzyme in the mitochondrial electron transport chain which drives oxidative phosphorylation. The respiratory chain contains 3 multisubunit complexes succinate dehydrogenase (complex II, CII), ubiquinol-cytochrome c oxidoreductase (cytochrome b-c1 complex, complex III, CIII) and cytochrome c oxidase (complex IV, CIV), that cooperate to transfer electrons derived from NADH and succinate to molecular oxygen, creating an electrochemical gradient over the inner membrane that drives transmembrane transport and the ATP synthase. Cytochrome c oxidase is the component of the respiratory chain that catalyzes the reduction of oxygen to water. Electrons originating from reduced cytochrome c in the intermembrane space (IMS) are transferred via the dinuclear copper A center (CU(A)) of subunit 2 and heme A of subunit 1 to the active site in subunit 1, a binuclear center (BNC) formed by heme A3 and copper B (CU(B)). The BNC reduces molecular oxygen to 2 water molecules using 4 electrons from cytochrome c in the IMS and 4 protons from the mitochondrial matrix.
  Evidence for the pathway: by similarity

Pathway: oxidative phosphorylation (energy metabolism) in Pan paniscus (Pygmy chimpanzee) (Bonobo).
